Causal activity model. Organism: Mus musculus.

1. activity of Kcnq1 [PMID 12766260]
   is causally upstream of or within membrane repolarization during ventricular cardiac muscle cell action potential [PMID 12766260]

Gene products: Kcnq1

Model: Nicotine induces a long QT phenotype in Kcnq1-deficient mouse hearts.